Proposed immune escape mechanism of MDV via UL13 by regulating cGAS–STING, NFKB, and PKR-eIF2A pathways to inhibit the production of IFN, TNF, and CXCL9
Integrated transcriptomics, proteomics, and pathway enrichment analysis in the spleen and skin of chickens reveal tissue-specific roles for the Marek’s disease virus conserved herpesvirus protein kinase. Haji Akbar, et al. Poult Sci. 2026 Jan;105(1). PMC12720345, F11

A proposed immune escape mechanism of MDV via UL13 by regulating cGAS–STING, NF-κB, and PKR-eIF2α pathways to inhibit the production of IFN, TNF, and CXCL9. This schematic integrates current findings with prior literature; specific interactions are hypothetical and proposed as potential pathways for future study. See text for description. Created in BioRender. Jarosinski, K. (2025) https://BioRender.com/5tqzikf

Possible Homo sapiens genes, matched automatically to the figure's text: SAMHD1, CGAS, CXCL9, ELF2, UXT, SP1, PRDX1, SOCS3, IRF3
